Organism: Saccharomyces cerevisiae S288C
Source: Saccharomyces Genome Database

Activated targets (1):
- HDA1 (YNL021W), histone deacetylase HDA1: cellular response to oleic acid; mitotic cell cycle; chromatin immunoprecipitation, mitotic cell cycle

Repressed targets (1):
- MEF1 (YLR069C), Mef1p: mitotic cell cycle

Regulator: BDF1
Regulator gene: YLR399C, chromatin-binding protein BDF1
